ReThio (cpd30015) in ModelSEED biochemistry

Consumed in:
- CDP + ReThio <=> H2O + Deoxy-CDP + ThioS (rxn34037, EC 1.17.4.1)
- Uracil Diphosphate + ReThio <=> H2O + Deoxy-UDP + ThioS (rxn34047, EC 1.17.4.1)
- ADP + ReThio <=> H2O + Deoxy-ADP + ThioS (rxn34060, EC 1.17.4.1)
- GDP + ReThio <=> H2O + Deoxy-GDP + ThioS (rxn34065, EC 1.17.4.1)